L-Homophenylalanine (cpd17425) in ModelSEED biochemistry

formula C10H13NO2, charge 0; SMILES [NH3+][C@@H](CCc1ccccc1)C(=O)[O-]; InChIKey JTTHKOPSMAVJFE-VIFPVBQESA-N

Synonyms: L-hph

KEGG C17235; MetaCyc CPD-15322

Formed in:
- L-Phenylalanine <=> L-Homophenylalanine (rxn14188)
- L-Amino acid + 2-Oxo-4-phenylbutyric acid <=> 2-Oxo acid + L-Homophenylalanine (rxn40287)
Consumed in:
- 2 NADPH + 2 O2 + 2 H+ + L-Homophenylalanine => 3 H2O + 2 NADP + CO2 + 3-Phenylpropionaldoxim (rxn14127, EC 1.14.13.-)
- Pyruvate + L-Homophenylalanine <=> L-Alanine + 2-Oxo-4-phenylbutyric acid (rxn47411)